Pathway figure: Proposed model for As2O3-dependent activation of the mTOR pathway in a negative feedback regulatory manner in malignant cells
Paper: Biological Responses to Arsenic Compounds. Leonidas C. Platanias. J Biol Chem. 2009 Jul 10;284(28):18583-18587. PMC2707240, FIGURE 2
Text mining of the figure suggests these Homo sapiens genes: MTOR, EIF4B, EIF4E, PDCD4, RPS6

Caption: Proposed model for As2O3-dependent activation of the mTOR pathway in a negative feedback regulatory manner in malignant cells. PI3K, phosphatidylinositol 3-kinase; S6K, S6 kinase; 4E-BP, eukaryotic initiation factor 4E-binding protein; rpS6, ribosomal protein S6; eIF, eukaryotic initiation factor.
